MNXR157954: Lumped glycosyltransferase reactions group O:60:

Reaction: DTDP-3,6-dideoxy-3-formamido-D-galactose + GDP-alpha-D-mannose + dTDP-alpha-D-glucose + Undecaprenyl diphospho N-acetyl-glucosamine = Cytoplasmic O antigen group O:60 repeat unit on undecaprenyl diphosphate carrier + GDP + 2 dTDP
Not balanced or not checked.
Compounds:
- DTDP-3,6-dideoxy-3-formamido-D-galactose (MNXM1092928; biggM:dtdpfuc3nfo)
- GDP-alpha-D-mannose (MNXM1104188; chebi:57527), C16H23N5O16P2, charge -2, SMILES NC1=NC2=C(N=CN2[C@@H]2O[C@H](COP(=O)([O-])OP(=O)([O-])O[C@H]3O[C@H](CO)[C@@H](O)[C@H](O)[C@@H]3O)[C@@H](O)[C@H]2O)C(=O)N1
- dTDP-alpha-D-glucose (MNXM1105949; chebi:57477), C16H24N2O16P2, charge -2, SMILES CC1=CN([C@H]2C[C@H](O)[C@@H](COP(=O)([O-])OP(=O)([O-])O[C@H]3O[C@H](CO)[C@@H](O)[C@H](O)[C@H]3O)O2)C(=O)NC1=O
- Undecaprenyl diphospho N-acetyl-glucosamine (MNXM1363753; biggM:unaga), C63H103NO12P2, charge -2, SMILES CC(=O)NC1C(OP(=O)([O-])OP(=O)([O-])OCC=C(C)CCC=C(C)CCC=C(C)CCC=C(C)CCC=C(C)CCC=C(C)CCC=C(C)CCC=C(C)CCC=C(C)CCC=C(C)CCC=C(C)C)OC(CO)C(O)C1O
- Cytoplasmic O antigen group O:60 repeat unit on undecaprenyl diphosphate carrier (MNXM1094399; biggM:udcpdpglcnacc_b1_3_glc_b1_3_man_a1_3_fuc3nfo)
- GDP (MNXM1103285; chebi:58189), C10H12N5O11P2, charge -3, SMILES NC1=NC2=C(N=CN2[C@@H]2O[C@H](COP(=O)([O-])OP(=O)([O-])[O-])[C@@H](O)[C@H]2O)C(=O)N1
- dTDP (MNXM152; chebi:58369), C10H13N2O11P2, charge -3, SMILES CC1=CN([C@H]2C[C@H](O)[C@@H](COP(=O)([O-])OP(=O)([O-])[O-])O2)C(=O)NC1=O

The same reaction in each source database:
- BiGG GTLOA60 (Lumped glycosyltransferase reactions group O:60:): 2 DTDP C10H13N2O11P2 + GDP C10H12N5O11P2 + Cytoplasmic O antigen group O:60 repeat unit on undecaprenyl diphosphate carrier = DTDPglucose + GDP-D-mannose + Undecaprenyl diphospho N-acetyl-glucosamine + DTDP-3,6-dideoxy-3-formamido-D-galactose
